Drug: Hydrocortisone butyrate (JP19/USP)
KEGG drug D01619
Also called: Locoid (TN)

Properties
  Formula: C25H36O6
  Exact mass: 432.2512
  Mol weight: 432.55

Efficacy
  Anti-inflammatory, Glucocorticoid receptor agonist

Diseases
  Atopic dermatitis
  Seborrheic dermatitis

Targets
  NR3C1 (GR)

Pathways of the targets
  Neuroactive ligand-receptor interaction (hsa04080)

Metabolism
  Enzyme: CYP3A

Class
  Anti-inflammatory
  DG01955  Corticosteroid
  DG02068  Glucocorticoid
  Dermatological agent
  DG03243  Atopic dermatitis agent
  Metabolizing enzyme substrate
  DG01633  CYP3A/CYP3A4 substrate

Classification
  Anatomical Therapeutic Chemical (ATC) classification > A ALIMENTARY TRACT AND METABOLISM > A01 STOMATOLOGICAL PREPARATIONS > A01A STOMATOLOGICAL PREPARATIONS > A01AC Corticosteroids for local oral treatment > A01AC03 Hydrocortisone
  Anatomical Therapeutic Chemical (ATC) classification > A ALIMENTARY TRACT AND METABOLISM > A07 ANTIDIARRHEALS, INTESTINAL ANTIINFLAMMATORY/ANTIINFECTIVE AGENTS > A07E INTESTINAL ANTIINFLAMMATORY AGENTS > A07EA Corticosteroids acting locally > A07EA02 Hydrocortisone
  Anatomical Therapeutic Chemical (ATC) classification > C CARDIOVASCULAR SYSTEM > C05 VASOPROTECTIVES > C05A AGENTS FOR TREATMENT OF HEMORRHOIDS AND ANAL FISSURES FOR TOPICAL USE > C05AA Corticosteroids > C05AA01 Hydrocortisone
  Anatomical Therapeutic Chemical (ATC) classification > D DERMATOLOGICALS > D07 CORTICOSTEROIDS, DERMATOLOGICAL PREPARATIONS > D07A CORTICOSTEROIDS, PLAIN > D07AA Corticosteroids, weak (group I) > D07AA02 Hydrocortisone
  Anatomical Therapeutic Chemical (ATC) classification > D DERMATOLOGICALS > D07 CORTICOSTEROIDS, DERMATOLOGICAL PREPARATIONS > D07A CORTICOSTEROIDS, PLAIN > D07AB Corticosteroids, moderately potent (group II) > D07AB02 Hydrocortisone butyrate
  Anatomical Therapeutic Chemical (ATC) classification > D DERMATOLOGICALS > D07 CORTICOSTEROIDS, DERMATOLOGICAL PREPARATIONS > D07X CORTICOSTEROIDS, OTHER COMBINATIONS > D07XA Corticosteroids, weak, other combinations > D07XA01 Hydrocortisone
  Anatomical Therapeutic Chemical (ATC) classification > H SYSTEMIC HORMONAL PREPARATIONS, EXCL. SEX HORMONES AND INSULINS > H02 CORTICOSTEROIDS FOR SYSTEMIC USE > H02A CORTICOSTEROIDS FOR SYSTEMIC USE, PLAIN > H02AB Glucocorticoids > H02AB09 Hydrocortisone
  Anatomical Therapeutic Chemical (ATC) classification > S SENSORY ORGANS > S01 OPHTHALMOLOGICALS > S01B ANTIINFLAMMATORY AGENTS > S01BA Corticosteroids, plain > S01BA02 Hydrocortisone
  Anatomical Therapeutic Chemical (ATC) classification > S SENSORY ORGANS > S01 OPHTHALMOLOGICALS > S01C ANTIINFLAMMATORY AGENTS AND ANTIINFECTIVES IN COMBINATION > S01CB Corticosteroids/antiinfectives/mydriatics in combination > S01CB03 Hydrocortisone
  Anatomical Therapeutic Chemical (ATC) classification > S SENSORY ORGANS > S02 OTOLOGICALS > S02B CORTICOSTEROIDS > S02BA Corticosteroids > S02BA01 Hydrocortisone
  USP drug classification > Dermatological Agents > Dermatitis and Pruitus Agents > Glucocorticoids, Medium Potency > Hydrocortisone
  USP drug classification > Hormonal Agents, Stimulant/Replacement/Modifying (Adrenal) > Hydrocortisone
  Therapeutic category of drugs in Japan > 2  Agents affecting individual organs > 26  Epidermides > 264  Analgesics, anti-itchings, astringents, anti-inflammatory agents > 2646  Adrenocorticotropic hormones
  Classification of Japanese OTC drugs > Agents for integumentary system > 57 Analgesic, antipruritic, astringent, and anti-inflammatory remedies (incl. gel patches)
  Risk category of Japanese OTC drugs > Designated second-class OTC drugs > Inorganic and organic chemicals > Hydrocortisone butyrate
  Risk category of Japanese OTC drugs > Second-class OTC drugs > Inorganic and organic chemicals > Hydrocortisone butyrate
  Drug groups > Anti-inflammatory > DG01955  Corticosteroid > DG02068  Glucocorticoid > DG00012  Hydrocortisone
  Drug groups > Dermatological agent > DG03243  Atopic dermatitis agent
  Drug groups > Metabolizing enzyme substrate > DG01633  CYP3A/CYP3A4 substrate > DG00012  Hydrocortisone
  Drug classes > Anti-inflammatory > DG01955  Corticosteroid
  Drug classes > Dermatological agent > DG03243  Atopic dermatitis agent
  Target-based classification of drugs > Nuclear receptors > Estrogen like receptors > 3-Ketosteroid receptor > NR3C1 (GR)
  Drugs listed in the Japanese Pharmacopoeia > Chemicals
  Drug metabolizing enzymes and transporters [br08309.html] > Drug metabolizing enzymes
  Topical steroids potency [br08317.html] > Classification in the USA
  Topical steroids potency [br08317.html] > Classification in Japan
  Rx-to-OTC switch list in Japan [br08314.html]

Comment
  Therapeutic category: 2646
  ATC code: A01AC03 A07EA02 C05AA01 D07AA02 D07AB02 D07XA01 H02AB09 S01BA02 S01CB03 S02BA01
  Chemical structure group: DG00012
  Product (DG00012): D00088<JP/US> D00165<US> D00977<JP> D00978<JP/US> D01619<JP/US> D01886<JP> D02288<US>

Cross-references
  CAS: 13609-67-1
  PubChem: 7848682
  ChEBI: 31674
  LigandBox: D01619
  J-GLOBAL: J8.130B
